H19 in liver injury and fibrosis
Long noncoding RNAs-a new dimension in the molecular architecture of the bile acid/FXR pathway. Yonghe Ma, et al. Mol Cell Endocrinol. ;525:111191-111191. PMC8437140, F2

Increased H19 expression in cholangiocytes leads to cholestatic liver injury and fibrosis through dysregulation of the bile acid pathway. SHP represses H19 under normal liver conditions. Following liver injury, BCL2 is upregulated causing SHP repression via the caspase 8 pathway. An excess of TCA and estrogen can cause similar repression of SHP via the ERK1/2 pathway. The repression of SHP increases H19 expression in cholangiocytes and causes repression of ZEB1 and upregulation of EpCAM. Similarly, H19 represses PTBP1 causing increased amounts of let7 family precursors. Dysregulation of these pathways causes bile acid accumulation, further increasing H19 expression in a feed-forward mechanism. As the disease state progresses, cholestasis and fibrosis of the liver can occur. Cholangiocytes can produce exosomal H19, that travels to hepatocytes, HSCs, and Kupffer cells.

Possible Homo sapiens genes, matched automatically to the figure's text: H19, CCL2, BCL2, PTBP1, ZEB1, EPCAM
